Thymic stromal lymphopoietin (TSLP) signaling
Organism: Homo sapiens. WikiPathways WP2203.
Classified as: interleukin-2 family mediated signaling pathway; cytokine mediated signaling pathway; Jak-Stat signaling pathway

Thymic stromal lymphopoietin (TSLP) is an IL-7-like cytokine involved in regulation of a broad spectrum of biological processes. The TSLP receptor complex consists of the IL-7 receptor alpha subunit and its unique TSLPR subunit (gene symbol CRLF2). TSLP can be secreted by epithelial cells upon pathogen stimulation. TSLP can also activate dendritic cells, CD4+ T cells and CD8+ T cells. TSLP not only activate the JAK/STAT pathway but also induce phosphorylation of other signaling molecules including PI3K/Akt, ERK1/2 and JNKs. Aberrant TSLP signaling is implicated in a number of the development of diseases, including asthma, atopic dermatitis, eosinophilic eosophagitis and acute lymphoid leukemia. 
Description source: NetPath

Proteins on this pathway have targeted assays available via the CPTAC Assay Portal.

How the pathway is wired (the order is not curated; it follows the arrows of the diagram):
1. IL7R -> JAK1 {Y1035, Y1034}
2. IL7R -> STAT5B {Y699} + STAT5A {Y694}
3. JAK1 {Y1035, Y1034} is linked to JAK2 {Y570, Y1008, Y1007} + MAP2K1 {S218, S222} + STAT1 {Y701}
4. STAT5B {Y699} -> STAT5B {Y699} (dashed line)
5. CRLF2 -> JAK2 {Y570, Y1008, Y1007}
6. CRLF2 -> NFKBIA {P} + (TEC {Y519}, SRC {Y419}, YES1 {Y426}, LCK {Y394}, BTK {Y551}, FES {Y713}, HCK {T412, Y411}, FYN {Y420}, LYN {Y397}) + MAPK14 {Y182, T180} + MAPK8 {Y185, T183} + PTPN11 {Y542} (dashed line)
7. PTPN11 {Y542} -> GAB2 {P}
8. (TEC {Y519}, SRC {Y419}, YES1 {Y426}, LCK {Y394}, BTK {Y551}, FES {Y713}, HCK {T412, Y411}, FYN {Y420}, LYN {Y397}) -> Cell proliferation (dashed line)
9. PI3K -> AKT1 {T308, S473} (dashed line)
10. PI3K -> MAPK1 {Y187, T185} (dashed line)
11. AKT1 {T308, S473} -> MTORC1 (dashed line)
12. MTORC1 -> EIF4EBP1 {T70} (dashed line)
13. MTORC1 -> RPS6 {S236} (dashed line)
14. EIF4EBP1 {T70} is linked to RPS6 {S236} + Proliferation of pre-ALL cells
15. MAP2K2 {S226} -> MAPK1 {Y187, T185} (dashed line)
16. STAT3 {Y705, S727} -> STAT3 {Y705, S727} (dashed line)
17. STAT3 {Y705, S727} drives transcription or translation of CCL11 RNA
18. STAT3 {Y705, S727} drives transcription or translation of IL8 (CXCL8) RNA (this step -> IL6 RNA (transcription/translation); this step -> MYC RNA (transcription/translation))
19. STAT5A {Y694} -> STAT5A {Y694} (dashed line)
20. STAT5A {Y694} drives transcription or translation of IL2RA RNA
21. STAT5A {Y694} drives transcription or translation of CISH RNA
22. STAT5A {Y694} -> Proliferation of pre-ALL cells (dashed line)
23. RELA <-> NFKB2 (also taking part, side not shown in the drawing: NFKB1, RELB; with NFKBIA {P})
24. RELA -> RELA (dashed line)
25. NFKB2 -> NFKB2 (dashed line)
26. NFKB1 -> RELB
27. NFKB1 -> NFKB1 (dashed line)
28. RELB -> RELB (dashed line)
29. RELB drives transcription or translation of TNFSF4 RNA
30. TNFSF4 RNA -> Dentritic cell-mediated Th2 response (dashed line)
31. Dentritic cell-mediated Th2 response -> Airway inflammatory response (dashed line)
32. MAPK3 {T202, Y204, T207} is linked to MAPK9 {T183, Y185} + Survival and chemotaxis of eosinophils (with MAPK14 {Y182, T180})
33. Survival and chemotaxis of eosinophils -> Airway inflammatory response (dashed line)

Also drawn, without a connecting line: SRC {Y419}; YES1 {Y426}; LCK {Y394}; LYN {Y397}; FYN {Y420}; HCK {T412, Y411}; FES {Y713}; TEC {Y519}; BTK {Y551}

Members (44): MAP2K2, MAPK3, TSLP, CRLF2, STAT1, STAT3, STAT4, MAPK1, PTPN11, JAK2, JAK1, IL7R, MAP2K1, MAPK14, NFKBIA, RELB, RELA, NFKB1, NFKB2, MAPK8, TEC, RPS6, EIF4EBP1, AKT1, GAB2, STAT6, SRC, STAT5B, STAT5A, CCL11, MAPK9, MYC, CXCL8, IL2RA, IL6, CISH, TNFSF4, YES1, LCK, BTK, FES, HCK, FYN, LYN

Diagram labels: Cell proliferation Anti-apoptosis Dentritic cell migration Invasion of trophoblasts Airway inflammatory response